Characterised fungal biosynthetic genes: brassicicene C (FunBGCs)

Organism: Alternaria brassicicola ATCC 96836

Genes, in cluster order
- orf1 (BAI52800.1; 527 aa, +): cytochrome P450 monooxygenase Orf1